Ortholog: rhizoxin biosynthesis, polyketide synthase RhiD
KEGG ortholog K15677
Symbol: rhiD
